Curated chemical-gene interactions, Comparative Toxicogenomics Database
Organism: Homo sapiens

The compound results in increased expression of protein:
- PARK, PINK1, RIPK1, RIPK3, TFAM, VDAC1 (PMID 38408632)

The compound results in increased secretion of protein:
- CTSB, LDHA (PMID 38408632)

Interactions in context:
- Acetylcysteine inhibits the reaction [the compound results in increased secretion of CTSB protein] (PMID 38408632)
- TFAM protein inhibits the reaction [the compound results in increased secretion of CTSB protein] (PMID 38408632)
- Acetylcysteine inhibits the reaction [the compound results in increased secretion of LDHA protein] (PMID 38408632)
- GSK872 inhibits the reaction [the compound results in increased expression of LDHA protein] (PMID 38408632)
- TFAM protein inhibits the reaction [the compound results in increased secretion of LDHA protein] (PMID 38408632)
- the compound results in increased expression of and results in increased phosphorylation of MLKL protein (PMID 38408632)
- Acetylcysteine inhibits the reaction [the compound results in increased expression of and results in increased phosphorylation of MLKL protein] (PMID 38408632)
- CA 074 methyl ester inhibits the reaction [the compound results in increased expression of and results in increased phosphorylation of MLKL protein] (PMID 38408632)
- GSK872 inhibits the reaction [the compound results in increased expression of and results in increased phosphorylation of MLKL protein] (PMID 38408632)
- TFAM protein inhibits the reaction [the compound results in increased expression of and results in increased phosphorylation of MLKL protein] (PMID 38408632)
- CA 074 methyl ester inhibits the reaction [the compound results in increased expression of PARK protein] (PMID 38408632)
- CA 074 methyl ester inhibits the reaction [the compound results in increased expression of PINK1 protein] (PMID 38408632)
- Acetylcysteine inhibits the reaction [the compound results in increased expression of RIPK1 protein] (PMID 38408632)
- CA 074 methyl ester inhibits the reaction [the compound results in increased expression of RIPK1 protein] (PMID 38408632)
- TFAM protein inhibits the reaction [the compound results in increased expression of RIPK1 protein] (PMID 38408632)
- Acetylcysteine inhibits the reaction [the compound results in increased expression of RIPK3 protein] (PMID 38408632)
- CA 074 methyl ester inhibits the reaction [the compound results in increased expression of RIPK3 protein] (PMID 38408632)
- GSK872 inhibits the reaction [the compound results in increased expression of RIPK3 protein] (PMID 38408632)
- TFAM protein inhibits the reaction [the compound results in increased expression of RIPK3 protein] (PMID 38408632)
- CA 074 methyl ester inhibits the reaction [the compound results in increased expression of TFAM protein] (PMID 38408632)
- Acetylcysteine inhibits the reaction [the compound results in increased expression of VDAC1 protein] (PMID 38408632)
- CA 074 methyl ester inhibits the reaction [the compound results in increased expression of VDAC1 protein] (PMID 38408632)

Effects on cell and tissue processes:
- the compound results in increased negative regulation of mitochondrial membrane potential, in Hep G2 Cells (PMID 38408632)
- Acetylcysteine inhibits the reaction [the compound results in increased negative regulation of mitochondrial membrane potential], in Hep G2 Cells (PMID 38408632)
- the compound results in increased positive regulation of necroptotic process, in Hep G2 Cells (PMID 38408632)
- Acetylcysteine inhibits the reaction [the compound results in increased positive regulation of necroptotic process], in Hep G2 Cells (PMID 38408632)
- the compound results in increased positive regulation of reactive oxygen species biosynthetic process, in Hep G2 Cells (PMID 38408632)
- Acetylcysteine inhibits the reaction [the compound results in increased positive regulation of reactive oxygen species biosynthetic process], in Hep G2 Cells (PMID 38408632)

Compound: 3-monochloropropane-1, 2 diol ester (MeSH C000718262)
